nitrate reductase / nitrite oxidoreductase, alpha subunit
KEGG ortholog K00370
Symbol: narG, narZ, nxrA
EC: 1.7.5.1, 1.7.99.-

## Reactions catalysed
  Nitrite + Acceptor + H2O <=> Nitrate + Reduced acceptor (R00798)
  2 Ferricytochrome c + Nitrite + H2O <=> Nitrate + 2 Ferrocytochrome c + 2 H+ (R01106)
  Nitrate + Hydroquinone <=> Nitrite + Quinone + H2O (R09497)

## Pathways
  Nitrogen metabolism (map00910)
  Metabolic pathways (map01100)
  Microbial metabolism in diverse environments (map01120)
  Nitrogen cycle (map01310)
  Two-component system (map02020)

## Modules
  Denitrification, nitrate => nitrogen (M00529)
  Dissimilatory nitrate reduction, nitrate => ammonia (M00530)
  Complete nitrification, comammox, ammonia => nitrite => nitrate (M00804)

## Functional classification
  KEGG Orthology (KO) > Brite Hierarchies > Protein families: signaling and cellular processes > Transporters
  Enzymes > 1. Oxidoreductases > 1.7  Acting on other nitrogenous compounds as donors > 1.7.5  With a quinone or similar compound as acceptor > 1.7.5.1  nitrate reductase (quinone)
  Transporters > Other transporters > Transmembrane electron carriers

## Genes in model organisms
  Escherichia coli K-12 MG1655: narG, narZ
  Bacillus subtilis subsp. subtilis 168: narG
  Mycobacterium tuberculosis H37Rv: narG, narX
  Pseudomonas aeruginosa PAO1: narG

## Cross-references
  COG: COG5013
  GO: 0008940
  TC: 5.A.3.1

## References
  Blasco F et al. Nitrate reductases of Escherichia coli: sequence of the second nitrate reductase and comparison with that encoded by the narGHJI operon. Mol Gen Genet 222:104-11 (1990) PMID:2233673
  Sohaskey CD and Wayne LG. Role of narK2X and narGHJI in hypoxic upregulation of nitrate reduction by Mycobacterium tuberculosis. J Bacteriol 185:7247-56 (2003) doi:10.1128/JB.185.24.7247-7256.2003
